Design of disease network based on mRNA expression analysis and effects of cytokines, chemokines and growth factors described in the literature
Design and validation of a disease network of inflammatory processes in the NSG-UC mouse model. Henrika Jodeleit, et al. J Transl Med. 2017;15:265. PMC5745765, Fig. 12

Design of disease network based on mRNA expression analysis and effects of cytokines, chemokines and growth factors described in the literature. Blockade of IL-4Rα1 receptor leads to inhibition of the remodeling pathway and promotes the proinflammatory pathway

Possible Homo sapiens genes, matched automatically to the figure's text: IFNG, IL33, TSLP, CD1A, TGFB1, HGF
